EC 3.5.1.67: 4-methyleneglutaminase

Reaction catalysed:
- 4-methylene-L-glutamine + H2O = 4-methylene-L-glutamate + NH4(+)
Other names: 4-methyleneglutamine deamidase
Class: Hydrolases (EC 3.-.-.-) > Acting on carbon-nitrogen bonds, other than peptide bonds (EC 3.5.-.-) > In linear amides (EC 3.5.1.-)
Rhea reactions: 4-methylene-L-glutamine + H2O = 4-methylene-L-glutamate + NH4(+) (RHEA:14741)
